Organism: Pseudomonas paraeruginosa PA7
EC: 4.2.1.9
Copies in the complex: 2

Reactions catalysed
(R)-2,3-Dihydroxy-isovalerate => Water + Isovaleric acid
(R) 2,3-Dihydroxy-3-methylvalerate => Water + 3-Methyl-2-oxovaleric acid
2,3-Dihydroxyisovaleric acid <=> 2 α-Ketoisovaleric acid + Water

Enzyme or complex: dihydroxy acid dehydratase (Dihydroxy-acid dehydratase, ilvD, UniProt A6UYF6)